Ligand: L735821
Type: synthetic organic

Targets:
Kv7.1 [KCNQ1] (channel blocker; pIC50 6.8-7.5; human; PMID 12815162, 9397166)
Kv7.2 [KCNQ2] (channel blocker; pIC50 5.8; human; PMID 9827540)